# GSK2606414
Type: synthetic organic

Targets:
- eukaryotic translation initiation factor 2 alpha kinase 3 [EIF2AK3] (inhibitor, inhibition, selective; pIC50 9.4; human; PMID 22827572)
- myosin light chain kinase 2 [MYLK2] (inhibitor, inhibition; pIC50 6.2; human; PMID 22827572)